Automatic matches of the figure's words to Homo sapiens gene names (unchecked): ATM, NR1H2, CETN2, MTSS1

Caption: A Model Explaining the Hyperrecombinogenic Phenotype of AtCEN2-Deficient Plants.In response to UV irradiation, cyclobutyl pyrimidine dimers, (6-4)-photoproducts (blue trapezium) are formed. In addition, DNA DSBs are introduced. Different repair processes are activated. In AtCEN2 wild-type plants, DNA photolyase contributes efficiently to the direct repair of UV damage, whereas NER contributes to the dark repair of this damage. For the recognition step of the UV lesion, a complex consisting of RAD4-RAD23 (blue hexagon-green triangle, respectively) is stabilized by CEN2. DNA DSBs can be formed as the result of an extra nick in a single stranded region because of mechanical stress of a chromosome. These DSBs are mainly repaired by the NHEJ (bold), and recombinational DNA repair (HR) remains a minor pathway (lower case). In the Atcen2-deficient plants, the lower mRNA steady state level of photolyase (lower case) could contribute to a lower efficiency of direct repair of UV damage. In addition, the lack of CEN2 as well as the reduced amount of RAD4 may reduce the stability/efficiency of the recognition complex involved in the first step of the NER pathway. Therefore, the reduced efficiency of the two major UV repair pathways may lead to the accumulation of DSBs. Repair of these is taken over by HR (bold). Concomitantly, the DSB repair process could be activated by the ATM signaling pathway. MIM may also contribute to remodel chromatin during the HR process.
Paper: CENTRIN2 Modulates Homologous Recombination and Nucleotide Excision Repair in Arabidopsis. Jean Molinier, et al. Plant Cell. 2004 Jun;16(6):1633-1643. PMC490051, F7
Pathway figure: A Model Explaining the Hyperrecombinogenic Phenotype of AtCEN2-Deficient Plants.In response to UV irradiation, cyclobutyl pyrimidine dimers, (6-4)-photoproducts (blue trapezium) are formed
